Subunit: PTPN23
Organism: Homo sapiens

Complexes listed under this subunit:
PTPN23, UBAP1 [PDB; PDB:5lm1]
STAM2 x2, PTPN23 x2 [PDB; PDB:5crv]
ZFYVE9 x2, PTPN23 x4 [PDB; PDB:5mjy]
ZFYVE16 x2, PTPN23 x2 [PDB; PDB:5mk0]
PTPN23 x2 [PDB; PDB:5lm2, PDB:5mjz, PDB:5cru, PDB:3rau]